MNXR118907: reaction in the MetaNetX namespace

Reaction: UDP-2-acetamido-2,6-dideoxy-alpha-D-galactose (MNXM1100582) + NAD(P) (MNXM137) = NAD(P)H (MNXM162231) + UDP-2-acetamido-2,6-dideoxy-alpha-D-xylo-hex-4-ulose (MNXM741286)
Not balanced or not checked.
Compounds:
- UDP-2-acetamido-2,6-dideoxy-alpha-D-galactose (MNXM1100582; keggC:C22261), C17H27N3O16P2, charge 0, SMILES CC(=O)N[C@H]1[C@@H](OP(=O)(O)OP(=O)(O)OC[C@H]2O[C@@H](N3C=CC(=O)NC3=O)[C@H](O)[C@@H]2O)O[C@H](C)[C@H](O)[C@@H]1O
- NAD(P) (MNXM137; metacycM:NAD-P-OR-NOP), C21H25N7O14P2*, charge -1, SMILES [*]O[C@@H]1[C@H](O)[C@@H](COP(=O)([O-])OP(=O)([O-])OC[C@H]2O[C@@H]([N+]3=CC=CC(C(N)=O)=C3)[C@H](O)[C@@H]2O)O[C@H]1N1C=NC2=C(N)N=CN=C21
- NAD(P)H (MNXM162231; metacycM:NADH-P-OR-NOP), C21H26N7O14P2*, charge -2, SMILES [*]O[C@@H]1[C@H](O)[C@@H](COP(=O)([O-])OP(=O)([O-])OC[C@H]2O[C@@H](N3C=CCC(C(N)=O)=C3)[C@H](O)[C@@H]2O)O[C@H]1N1C=NC2=C1N=CN=C2N
- UDP-2-acetamido-2,6-dideoxy-alpha-D-xylo-hex-4-ulose (MNXM741286; chebi:62375), C17H23N3O16P2, charge -2, SMILES CC(=O)N[C@H]1[C@@H](OP(=O)([O-])OP(=O)([O-])OC[C@H]2O[C@@H](N3C=CC(=O)NC3=O)[C@H](O)[C@@H]2O)O[C@H](C)C(=O)[C@@H]1O
EC numbers: 1.1.1

The same reaction in each source database:
- MetaCyc RXN-14769: UDP-N-acetyl-alpha-D-fucosamine + NAD(P)+ <= UDP-2-acetamido-2,6-dideoxy-alpha-D-xylo-hex-4-ulose + NAD(P)H + H+
- ModelSEED rxn41689: NAD-P-OR-NOP + UDP-N-acetyl-alpha-D-fucosamine = H+ + UDP-2-acetamido-2,6-dideoxy-alpha-D-xylo-4-hexulose + NADH-P-OR-NOP
